uspE
Escherichia coli K-12 MG1655, RegulonDB 14.5

Location: 1397672-1398622, reverse strand
Promoter sequences: the transcription start is the capital letter

Genes in order:
1. uspE (b1333): universal stress protein E

Transcription units:
- uspE, from promoter uspEp, start -37 from uspE, sequence ttgatctggcagaaggttcatcactgtttcattcaccagatatgggttaatcttttaattAcaaactgcgttgacagttgt; activated by GadX, ppGpp. Weak evidence, PMID 20209085.
